Organism: Homo sapiens
Source: KEGG-PC, pathway

Members (4):
ACAT1, BDH1, HMGCL, OXCT2

Category: Synthesis and degradation of ketone bodies